Reaction: Lecithin + a sterol = 2-Lysophosphatidylcholines + a sterol ester
Not balanced or not checked.

The same reaction in each source database:
- ModelSEED: Lecithin + Sterols = 2-Lysophosphatidylcholines + Steryl-Esters

Names: LCAT (lecithin-cholesterol acyltransferase); 2.3.1.43-RXN.c; lecithin-cholesterol acyltransferase; lecithin:cholesterol acyltransferase; lysolecithin acyltransferase; phosphatidylcholine-sterol O-acyltransferase; phosphatidylcholine:sterol O-acyltransferase; phospholipid-cholesterol acyltransferase; phosphatidylcholine--sterol O-acyltransferase
EC numbers: 2.3.1.43 (phosphatidylcholine--sterol O-acyltransferase)
Source identifiers: ModelSEED rxn17473
MetaNetX MNXR174043
